Reaction: chlorophyllide a (MNXM1108183) + 2 H(+) (MNXM1) + 2 O2 (MNXM735438) + 2 NADPH (MNXM738702) = chlorophyllide b (MNXM1108545) + 2 NADP(+) (MNXM5) + 3 H2O (WATER)
Mass and charge balanced.

The same reaction in each source database:
- KEGG: Chlorophyllide + 2 Oxygen + 2 NADPH + 2 H+ <=> Chlorophyllide b + 3 H2O + 2 NADP+
- ModelSEED: 2 NADPH + 2 O2 + 2 H+ + Chlorophyllide = 3 H2O + 2 NADP + Chlorophyllide b

Names: chlorophyllide-a oxygenase; RXN-13398.c; chlorophyllide a oxygenase
EC numbers: 1.14.13.122 (chlorophyllide a oxygenase)
Source identifiers: KEGG R10080, ModelSEED rxn23645
MetaNetX MNXR191385
